A biochemical reaction

## Equation
ATP + Oxalate + CoA <=> AMP + Diphosphate + Oxalyl-CoA

## Compounds
* ATP (C00002, C10H16N5O13P3)
* CoA (C00010, C21H36N7O16P3S)
* Diphosphate (C00013, H4P2O7)
* AMP (C00020, C10H14N5O7P)
* Oxalate (C00209, C2H2O4)
* Oxalyl-CoA (C00313, C23H36N7O19P3S)

## Substrate-product pairs
* CoA / Oxalyl-CoA (RC00004)
* Oxalate / Oxalyl-CoA (RC00179)

## Pathways
* Glyoxylate and dicarboxylate metabolism (map00630)
* Metabolic pathways (map01100)

The reaction described above: oxalate:CoA ligase (AMP-forming)
KEGG reaction R01558

## Enzymes
* oxalate---CoA ligase (EC 6.2.1.8)

## Orthologs
* oxalate---CoA ligase (AAE3, K22133): budding yeast PCS60; Arabidopsis AAE3

## Cross-references
* RHEA: 18296
